RTP1: pathway-derived functional interactions
Reactome functional interaction network. Organism: Homo sapiens.

RTP1 is acted on by [activation] REEP1.
RTP1 is functionally linked, without direction, to [same complex, shared input] OR11A1, OR11H4, OR1F1, OR2A7, OR2B3, OR2C1, OR2L13, OR2M7, OR4E2, OR51M1, OR52E5, OR52I2, OR52R1, OR56A1, OR5AR1, OR5B21, OR5D18, OR5J2, OR5T1, OR6A2, OR6B1, OR6K6, OR7A10, OR7A5, OR7C2, OR7D4, OR8A1, OR8B12, OR8J1, OR8K1, OR9Q2, RTP2.